Nucleoside diphosphate kinase (ndk, b2518, UniProt P0A763); also called NDK, NDP kinase, Nucleoside-2-P kinase

Organism: Escherichia coli K-12 MG1655
EC: 2.7.4.6
Location: Cytoplasm
General function: Involved in nucleoside diphosphate kinase activity
Specific function: Major role in the synthesis of nucleoside triphosphates other than ATP. The ATP gamma phosphate is transferred to the NDP beta phosphate via a ping-pong mechanism, using a phosphorylated active-site intermediate

Reactions:
Adenosine triphosphate + dGDP <=> ADP + dGTP (R01857; PMID 21988831)
Adenosine triphosphate + dCDP <=> ADP + dCTP (R02326; PMID 21988831)
Adenosine triphosphate + dADP <=> ADP + dATP (R01137; PMID 21988831)
Adenosine triphosphate + NDP <=> ADP + Nucleoside triphosphate
dGDP + Adenosine triphosphate => Adenosine diphosphate + dGTP + ADP
dADP + Adenosine triphosphate => Adenosine diphosphate + dATP + ADP
Uridine 5'-diphosphate + Adenosine triphosphate => Uridine triphosphate + Adenosine diphosphate + ADP
dCDP + Adenosine triphosphate => Adenosine diphosphate + dCTP + ADP
dUDP + Adenosine triphosphate => Adenosine diphosphate + Deoxyuridine triphosphate + ADP
Adenosine triphosphate + dTDP => Adenosine diphosphate + Thymidine 5'-triphosphate + ADP
Adenosine triphosphate + nucleoside diphosphate => ADP + nucleoside triphosphate

Pathways:
Pyrimidine metabolism (PW000942); purine nucleotides de novo biosynthesis (PW000910); purine nucleotides de novo biosynthesis 1435709748 (PW000960); purine nucleotides de novo biosynthesis 2 (PW002033)

Metabolites:
2'-Deoxyinosine triphosphate; Adenosine triphosphate; ADP; CDP; Cytidine triphosphate; dADP; dATP; dCDP; dCTP; Deoxyuridine triphosphate; dGDP; dGTP; DIDP; dTDP; dUDP; Guanosine diphosphate; Guanosine triphosphate; IDP; Inosine triphosphate; Thymidine 5'-triphosphate; Uridine 5'-diphosphate; Uridine triphosphate

Gene Ontology:
Function: adenyl nucleotide binding; adenyl ribonucleotide binding; ATP binding; binding; catalytic activity; nucleoside binding; nucleoside diphosphate kinase activity; phosphotransferase activity, phosphate group as acceptor; purine nucleoside binding; transferase activity; transferase activity, transferring phosphorus-containing groups
Process: cellular nitrogen compound metabolic process; CTP biosynthetic process; GTP biosynthetic process; metabolic process; nitrogen compound metabolic process; nucleobase, nucleoside and nucleotide metabolic process; nucleobase, nucleoside, nucleotide and nucleic acid metabolic process; nucleoside phosphate metabolic process; nucleotide metabolic process; purine nucleoside triphosphate biosynthetic process; purine nucleotide biosynthetic process; purine nucleotide metabolic process; purine ribonucleoside triphosphate biosynthetic process; pyrimidine nucleoside triphosphate biosynthetic process; pyrimidine nucleotide biosynthetic process; pyrimidine nucleotide metabolic process; pyrimidine ribonucleoside triphosphate biosynthetic process; UTP biosynthetic process

References:
PMID 7730286, PMID 9278503, PMID 7783627, PMID 1657712, PMID 16738553, PMID 1323446, PMID 9205837